Farnesyl diphosphate biosynthesis in Panax ginseng (Korean ginseng)

Class: Isoprenoid biosynthesis

Sub-pathway: farnesyl diphosphate from geranyl diphosphate and isopentenyl diphosphate
Step 1 of 1: Farnesyl pyrophosphate synthase, gene FPS, UniProt Q4JHN6, EC 2.5.1.10, 2.5.1.1
  isopentenyl diphosphate + dimethylallyl diphosphate = (2E)-geranyl diphosphate + diphosphate [RHEA:22408]
  isopentenyl diphosphate + (2E)-geranyl diphosphate = (2E,6E)-farnesyl diphosphate + diphosphate [RHEA:19361]
  Cofactors: Mg(2+)
  Regulation: Stimulated by methyl jasmonate (MeJA).
  Location: Cytoplasm
  Evidence for the pathway: by similarity
